Reaction: UDP + Diglucosyl-1,2 diisoheptadecanoylglycerol = UDP-alpha-D-glucose + Monoglucosyl-1,2 diisoheptadecanoylglycerol
Not balanced or not checked.
Compounds:
- UDP (MNXM1102128; chebi:58223), C9H11N2O12P2, charge -3, SMILES O=C1C=CN([C@@H]2O[C@H](COP(=O)([O-])OP(=O)([O-])[O-])[C@@H](O)[C@H]2O)C(=O)N1
- Diglucosyl-1,2 diisoheptadecanoylglycerol (MNXM6242; seedM:cpd15731)
- UDP-alpha-D-glucose (MNXM1364019; chebi:58885), C15H22N2O17P2, charge -2, SMILES O=C1C=CN([C@@H]2O[C@H](COP(=O)([O-])OP(=O)([O-])O[C@H]3O[C@H](CO)[C@@H](O)[C@H](O)[C@H]3O)[C@@H](O)[C@H]2O)C(=O)N1
- Monoglucosyl-1,2 diisoheptadecanoylglycerol (MNXM7537; seedM:cpd15740)

The same reaction in each source database:
- ModelSEED: UDP-glucose + Monoglucosyl-1,2 diisoheptadecanoylglycerol = UDP + Diglucosyl-1,2 diisoheptadecanoylglycerol

Names: isoheptadecanoyl-UDP-glucosyltransferase (diglucosyl)

Source identifiers: ModelSEED rxn10274
MetaNetX MNXR144703
